lepirudin
organism not stated, Comparative Toxicogenomics Database, MeSH C083544

Lepirudin results in decreased activity of protein:
- F2 (PMID 16305522)
